Reaction: GDP + UTP <-> UDP + GTP (SABIO-RK)

Rattus norvegicus: nucleoside-diphosphate kinase (EC 2.7.4.6), Nme2 (P19804). Source: Recombinant rat nucleoside diphosphate kinase isoforms (alpha and beta): purification, properties and application to immunological detection of native isoforms in rat tissues (PMID 8142475).
  GDP + UTP => UDP + GTP; recombinant; pH 7.4, 37 °C; concentration(GDP) 0.0001 M, Km(UTP) 0.027 M, Vmax 0.1533 mol s^-1 g^-1
Rattus norvegicus: nucleoside-diphosphate kinase (EC 2.7.4.6), Nme1 (Q05982). Source: Recombinant rat nucleoside diphosphate kinase isoforms (alpha and beta): purification, properties and application to immunological detection of native isoforms in rat tissues (PMID 8142475).
  GDP + UTP => GTP + UDP; recombinant; pH 7.4, 37 °C; concentration(GDP) 0.0001 M, Km(UTP) 0.016 M, Vmax 0.04833 mol s^-1 g^-1